isocoproporphyrin
Homo sapiens, Comparative Toxicogenomics Database, MeSH C005524

Interactions in context:
- CPOX polymorphism affects the abundance of isocoproporphyrin analog (PMID 16214298)
- CPOX polymorphism results in increased chemical synthesis of isocoproporphyrin analog (PMID 15967199)
